Reaction class: N1x-N1y:*-C1y:C1x+C5x-C1x+C5x
KEGG reaction class RC01132 (atom-type changes at the reaction centre, the different atoms and the matched atoms)

Substrate-product pairs:
  5,6-Dihydrouracil / 2,4-Dioxotetrahydropyrimidine D-ribonucleotide

Reactions:
  2,4-Dioxotetrahydropyrimidine D-ribonucleotide + Diphosphate <=> 5,6-Dihydrouracil + 5-Phospho-alpha-D-ribose 1-diphosphate (R04346)
